DEAD-box RNA helicases

Organism: Bacillus subtilis 168
Source: SubtiWiki functional category

Parent categories: Information processing > RNA synthesis and degradation

Genes and their functions:
- cshA (BSU_04580): RNA helicase
   product: DEAD-box RNA helicase
   reaction: RNA helicase; required for ribosome assembly (biogenesis of the large subunit) [PMID 23175651]; unwind duplex RNA with or without overhangs [PMID 28238534]; ATP + H2O => ADP + H+ + phosphate (according to UniProt)
   localization: cytoplasma, colocalizes with the ribosomes [PMID 16352840, 27708634], may also associate with the cell membrane [PMID 20572937]
- cshB (BSU_25140): RNA helicase
   product: DEAD-box RNA helicase
   reaction: RNA helicase; required for ribosome assembly [PMID 23175651]; ATP + H2O => ADP + H+ + phosphate (according to UniProt)
   localization: cytoplasma, colocalizes with the ribosomes [PMID 16352840]
- deaD (BSU_39110): RNA helicase
   product: DEAD-box RNA helicase
   reaction: RNA helicase; ATP + H2O => ADP + H+ + phosphate (according to UniProt)
- yfmL (BSU_07430): RNA helicase
   product: DEAD-box RNA helicase
   reaction: RNA helicase; required for ribosome assembly [PMID 23175651]; ATP + H2O => ADP + H+ + phosphate (according to UniProt)
